Curated chemical-gene interactions, Comparative Toxicogenomics Database
Organism: Felis catus

Effects on cell and tissue processes:
- the compound results in increased regulation of blood pressure, in Arteries (PMID 4052729)

Compound: Naloxone (MeSH D009270)
